# Steryl ester
KEGG compound C01958
Also called: Sterol ester

Properties
- Formula: C18H27O2R

Reactions
- Phosphatidylcholine + Sterol <=> 1-Acyl-sn-glycero-3-phosphocholine + Steryl ester (R02114, EC 2.3.1.43)
- Steryl ester + H2O <=> Sterol + Fatty acid (R02115, EC 3.1.1.13)
- 1,2-Diacyl-sn-glycerol + Sterol <=> 1-Acylglycerol + Steryl ester (R02693, EC 2.3.1.73)

Comment
- Generic compound in reaction hierarchy

Cross-references
- PubChem: 5059
